MNXR196949: reaction in the MetaNetX namespace

Reaction: (2E,4Z,6E)-5-formyl-2-hydroxy-8-oxoocta-2,4,6-trienoate (MNXM1368548) + H(+) (MNXM1) = (E)-caffeyl aldehyde (MNXM4498) + O2 (MNXM735438)
Mass and charge balanced.
EC numbers: 1.13.11

The same reaction in each source database:
- MetaCyc RXN-16813: caffealdehyde + dioxygen => (2E,4Z,6E)-5-formyl-2-hydroxy-8-oxoocta-2,4,6-trienoate + H+
